PPM1J (Homo sapiens): relations recorded in HumanCyc
These relations were computed from reaction records, so a cited paper may support only one of the underlying steps.

PPM1J catalyses a step that precedes the step catalysed by GALNT1 [PMID 7592619, 8690719]; GALNT10; GALNT11; GALNT12; GALNT13; GALNT14; GALNT15; GALNT16; GALNT17; GALNT18; GALNT2; GALNT3; GALNT4; GALNT5; GALNT6; GALNT7; GALNT8; GALNT9; GALNTL6; OGT [PMID 2137449]; SELENOO [PMID 30270044].